A drug

Properties
- Formula: C22H26N6O2
- Exact mass: 406.2117
- Mol weight: 406.48

Efficacy
- Antianxiety, Antidepressant, Corticotropin releasing hormone receptor 1 antagonist

Targets
- CRHR1

Pathways of the targets
- Neuroactive ligand-receptor interaction (hsa04080)

Name of this drug: Verucerfont (USAN/INN)
KEGG drug D09695

Classification
- Target-based classification of drugs > G Protein-coupled receptors > Secretin receptor family > Corticotropin-releasing hormone > CRHR1

Comment
- Treatment of depression and anxiety

Cross-references
- CAS: 885220-61-1
- PubChem: 124490435
- LigandBox: D09695
